Organism: Danio rerio (Zebrafish) (Brachydanio rerio)

Member: Carbonyl reductase family member 4, gene cbr4, UniProt Q6P0H7, EC 1.-.-.-, 1.1.1.-
  Location: Mitochondrion matrix
  Function: The heterotetramer with HSD17B8 has NADH-dependent 3-ketoacyl-acyl carrier protein reductase activity, and thereby plays a role in mitochondrial fatty acid biosynthesis. Within the heterotetramer, HSD17B8 binds NADH; CBR4 binds NADPD. The homotetramer has NADPH-dependent quinone reductase activity. Both homotetramer and the heterotetramer have broad in vitro substrate specificity and can reduce 9,10-phenanthrenequinone, 1,4-benzoquinone and various other o-quinones and p-quinones.
  Evidence for the pathway: by similarity
Member: Very long chain fatty acid elongase 6, gene elovl6, UniProt Q6PC64, EC 2.3.1.199
  a very-long-chain acyl-CoA + malonyl-CoA + H(+) => a very-long-chain 3-oxoacyl-CoA + CO2 + CoA [RHEA:32727]
  hexadecanoyl-CoA + malonyl-CoA + H(+) => 3-oxooctadecanoyl-CoA + CO2 + CoA [RHEA:35315]
  (9Z)-hexadecenoyl-CoA + malonyl-CoA + H(+) => 3-oxo-(11Z)-octadecenoyl-CoA + CO2 + CoA [RHEA:39675]
  dodecanoyl-CoA + malonyl-CoA + H(+) => 3-oxotetradecanoyl-CoA + CO2 + CoA [RHEA:60140]
  tetradecanoyl-CoA + malonyl-CoA + H(+) => 3-oxohexadecanoyl-CoA + CO2 + CoA [RHEA:39167]
  (9Z)-octadecenoyl-CoA + malonyl-CoA + H(+) => 3-oxo-(11Z)-eicosenoyl-CoA + CO2 + CoA [RHEA:36511]
  (9Z,12Z)-octadecadienoyl-CoA + malonyl-CoA + H(+) => (11Z,14Z)-3-oxoicosa-11,14-dienoyl-CoA + CO2 + CoA [RHEA:36503]
  (9Z,12Z,15Z)-octadecatrienoyl-CoA + malonyl-CoA + H(+) => (11Z,14Z,17Z)-3-oxoeicosatrienoyl-CoA + CO2 + CoA [RHEA:36523]
  Regulation: The reaction is stimulated by the presence of HSD17B12, the enzyme catalyzing the second step of the elongation cycle.
  Location: Endoplasmic reticulum membrane; Multi-pass membrane protein
  Function: Catalyzes the first and rate-limiting reaction of the four reactions that constitute the long-chain fatty acids elongation cycle. This endoplasmic reticulum-bound enzymatic process allows the addition of 2 carbons to the chain of long- and very long-chain fatty acids (VLCFAs) per cycle. Condensing enzyme that elongates fatty acids with 12, 14 and 16 carbons with higher activity toward C16:0 acyl-CoAs. Catalyzes the synthesis of unsaturated C16 long chain fatty acids and, to a lesser extent, C18:0 and those with low desaturation degree. May participate in the production of saturated and monounsaturated VLCFAs of different chain lengths that are involved in multiple biological processes as precursors of membrane lipids and lipid mediators.
  Evidence for the pathway: by sequence model
Member: Very-long-chain (3R)-3-hydroxyacyl-CoA dehydratase, gene hacd3, UniProt Q7SY06, EC 4.2.1.134
  a very-long-chain (3R)-3-hydroxyacyl-CoA => a very-long-chain (2E)-enoyl-CoA + H2O [RHEA:45812]
  (3R)-hydroxyhexadecanoyl-CoA => (2E)-hexadecenoyl-CoA + H2O [RHEA:39159]
  Location: Endoplasmic reticulum membrane; Multi-pass membrane protein
  Evidence for the pathway: by similarity
Member: Very-long-chain 3-oxoacyl-CoA reductase-A, gene hsd17b12a, UniProt Q6P3L6, EC 1.1.1.330, 1.1.1.62
  a very-long-chain (3R)-3-hydroxyacyl-CoA + NADP(+) = a very-long-chain 3-oxoacyl-CoA + NADPH + H(+) [RHEA:48680]
  17beta-estradiol + NAD(+) = estrone + NADH + H(+) [RHEA:24612]
  17beta-estradiol + NADP(+) = estrone + NADPH + H(+) [RHEA:24616]
  Location: Endoplasmic reticulum membrane; Multi-pass membrane protein
  Evidence for the pathway: by similarity
Member: Very-long-chain 3-oxoacyl-CoA reductase-B, gene hsd17b12b, UniProt Q6QA33, EC 1.1.1.330, 1.1.1.62
  a very-long-chain (3R)-3-hydroxyacyl-CoA + NADP(+) = a very-long-chain 3-oxoacyl-CoA + NADPH + H(+) [RHEA:48680]
  17beta-estradiol + NAD(+) = estrone + NADH + H(+) [RHEA:24612]
  17beta-estradiol + NADP(+) = estrone + NADPH + H(+) [RHEA:24616]
  Location: Endoplasmic reticulum membrane; Multi-pass membrane protein
  Function: Catalyzes the second of the four reactions of the long-chain fatty acids elongation cycle. This endoplasmic reticulum-bound enzymatic process, allows the addition of two carbons to the chain of long- and very long-chain fatty acids/VLCFAs per cycle. This enzyme has a 3-ketoacyl-CoA reductase activity, reducing 3-ketoacyl-CoA to 3-hydroxyacyl-CoA, within each cycle of fatty acid elongation. Thereby, it may participate in the production of VLCFAs of different chain lengths that are involved in multiple biological processes as precursors of membrane lipids and lipid mediators. May also catalyze the transformation of estrone (E1) into estradiol (E2) and play a role in estrogen formation.
  Evidence for the pathway: by similarity

Pathway: fatty acid biosynthesis (lipid metabolism) in Danio rerio (Zebrafish) (Brachydanio rerio).
